SynGO synapse annotation of Ap2m1
Organism: Rattus norvegicus
Type: Gene Ontology causal activity model
Rationale: AP2M1 was detected in SV biochemical fractions, and enriched as compared to the P2 fraction. This protein was also detected in SV biochemical fractions in Takamori et al. 2006 (PMID: 17110340).. Experimental description: M&M: "Brain Synaptosomes and SV Purifications. Synaptosomes (P2') and SVs were purified from whole brain of 4- to 6-wk-old Sprague-Dawley rats following the same protocols used in ref. 2 and previously described in ref. 34 for SV, and in ref. 4 for P2'."
Gene products: Ap2m1

Annotated activities:
1. activity of Ap2m1 [PMID 33376223]
   occurs in: synaptic vesicle [PMID 33376223]